Automatic matches of the figure's words to Homo sapiens gene names (unchecked): AHR, ARNT, CYP1A1
Automatic matches of the figure's words to Mus musculus gene names (unchecked): Ahr, Arnt, Cyp1a1

Caption: AHR signaling pathway. AHR is a ligand-activated transcription factor the resides in the cytosol being held in conformation by chaperone proteins until bound by ligand. Once bound by ligand, AHR translocates to the nucleus, sheds its chaperone proteins, and binds ARNT. This complex then binds XREs on DNA and induces gene transcription of genes such as CYP1A1. AHR, aryl hydrocarbon receptor; ARNT, aryl hydrocarbon receptor nuclear translocator; XRE, xenobiotic response element; CYP, cytochrome P450.
Paper: The Aryl Hydrocarbon Receptor as an Immune-Modulator of Atmospheric Particulate Matter-Mediated Autoimmunity. Chelsea A. O'Driscoll, et al. Front Immunol. 2018;9:2833. PMC6291477, F2
Pathway figure: AHR signaling pathway
